SERBP1: innate immunity interactions
Curated in InnateDB. Organism: Homo sapiens.

- APP interacts with SERBP1 (physical association). protein array, PMID 21832049
- CTNNB1 physically interacts with SERBP1 (physical interaction). coimmunoprecipitation, kidney cell line, PMID 15492215
- ISG15 interacts with SERBP1 (physical association). affinity chromatography technology, PMID 16009940; unspecified method, epithelial cell, cervical cancer cell line, PMID 16009940
- SERBP1 interacts with ELAVL1 (physical association; SERBP1 rna). anti bait coimmunoprecipitation, epithelial cell, cervical cancer cell line, PMID 19322201
- SERBP1 interacts with Stat3 (physical association). pull down, epithelial cell, embryonic kidney cell line, PMID 24013128